EC 2.8.2.38: aliphatic desulfoglucosinolate sulfotransferase (BRENDA)
KEGG pathways: Biosynthesis of secondary metabolites; Glucosinolate biosynthesis; Tryptophan metabolism
MetaCyc pathways: glucosinolate biosynthesis from dihomomethionine; glucosinolate biosynthesis from hexahomomethionine; glucosinolate biosynthesis from homomethionine; glucosinolate biosynthesis from pentahomomethionine; glucosinolate biosynthesis from phenylalanine; glucosinolate biosynthesis from tetrahomomethionine; glucosinolate biosynthesis from trihomomethionine; glucosinolate biosynthesis from tryptophan

Protein:
- Arabidopsis thaliana, Arabidopsis thaliana ecotype Bla-10, Arabidopsis thaliana ecotype C24, Arabidopsis thaliana ecotype Col-0, Arabidopsis thaliana ecotype Cvi-0, Arabidopsis thaliana ecotype Ler-1, Arabidopsis thaliana ecotype Ws [Luczak 2013]
- A0A0K1H0V2; Brassica napus [Hirschmann 2015]
- SOT18 (Q9C9C9); Arabidopsis thaliana, Arabidopsis thaliana Col-0 [BRENDA reference 760279]
- SOT18 (Q9C9C9), SOT16 (Q9C9D0), SOT17 (Q9FZ80) (SOT18 (Q9C9C9): isozyme SOT18; ecotypes C24 and Columbia-0, isozyme SOT18; SOT16 (Q9C9D0): isozyme SOT16; ecotype C24, isozyme SOT16; SOT17 (Q9FZ80): isozyme SOT17; ecotype C24, isozyme SOT17); Arabidopsis thaliana [Klein 2009]
- SOT18 (Q9C9C9), SOT17 (Q9FZ80); Arabidopsis thaliana [Piotrowski 2004]
- SOT18 (Q9C9C9), SOT17 (Q9FZ80) (SOT18 (Q9C9C9): ecotype C24 and ecotype Col0 differ in exchanges D301G and K339N; SOT17 (Q9FZ80): ecotype C24 and ecotype Col0 differ in exchanges W183R and S344T); Arabidopsis thaliana [Klein 2006]

Natural substrates and products:
- qualitative glucosinolate analysis in leaves of ecotype C24, overview; Arabidopsis thaliana [Klein 2009]

Substrates and products:
- ecotype C24 isozyme SOT18 prefers the long-chain desulfoglucosinolates, 7-methylthioheptyl and 8-methylthiooctyl, derived from methionine. The substrate specificty of the isozyme SOT18 from ecotype Columbia-0 differs from the SOT18 from ecotype C24, detailed overview. Substrate synthesis and optimization of the enzyme assay method, overview; Arabidopsis thaliana [Klein 2009]
- ecotype C24 isozyme substrate specificities: isozyme SOT17 shows an increased specific activity with increasing chain length of desulfoglucosinolates derived from methionine. Substrate synthesis and optimization of the enzyme assay method, overview; Arabidopsis thaliana [Klein 2009]
- ecotype C24 isozyme substrate specificities: preference of isozyme SOT16 for the indolic desulfoglucosinolate indol-3-yl-methylglucosinolate. Substrate synthesis and optimization of the enzyme assay method, overview; Arabidopsis thaliana [Klein 2009]
- enzyme prefers long-chained methionine-derived desulfoglucosinolates desulfo4-methythiobutylglucosinolate and desulfo-5-methylthiopentylglucosinoate; Brassica napus [Hirschmann 2015]
- usage of 3'-phosphoadenylyl-sulfate:aliphatic desulfoglucosinolate sulfotransferase from Arabidopsis thaliana ecotype Col-0 and myrosinase from Brevicoryne brassicae for the biosynthesis of benzyl isothiocyanate by the combined expression of the optimized enzymes in vitro, product identity is confirmed by gas chromatography/mass spectrometry analysis. SOTs from different Arabidopsis ecotypes show different efficiencies; Arabidopsis thaliana, Arabidopsis thaliana Col-0 [BRENDA reference 760279]
- 3'-phosphoadenylyl sulfate + desulfo-2-phenylethyl glucosinolate -> adenosine 3',5'-bisphosphate + 2-phenylethyl glucosinolate; Arabidopsis thaliana [Klein 2006]
- 3'-phosphoadenylyl sulfate + desulfo-3-butenylglucosinolate -> adenosine 3',5'-bisphosphate + 3-butenylglucosinolate; Arabidopsis thaliana [Piotrowski 2004]
- 3'-phosphoadenylyl sulfate + desulfo-3-methylthiopropyl glucosinolate -> adenosine-3',5'-bisphosphate + 3-methylthiopropyl glucosinolate; Arabidopsis thaliana [Klein 2009]
- 3'-phosphoadenylyl sulfate + desulfo-3-methylthiopropylglucosinolate -> adenosine 3',5'-bisphosphate + 3-methylthiopropylglucosinolate; Brassica napus [Hirschmann 2015]
- 3'-phosphoadenylyl sulfate + desulfo-4-methylthiobutyl glucosinolate -> adenosine-3',5'-bisphosphate + 4-methylthiobutyl glucosinolate; Arabidopsis thaliana [Klein 2009]
- 3'-phosphoadenylyl sulfate + desulfo-4-methylthiobutylglucosinolate -> adenosine 3',5'-bisphosphate + 4-methylthiobutylglucosinolate; Arabidopsis thaliana, Brassica napus [Piotrowski 2004, Hirschmann 2015]
- 3'-phosphoadenylyl sulfate + desulfo-5-methylthiopentylglucosinolate -> adenosine 3',5'-bisphosphate + 5-methylthiopentylglucosinolate; Brassica napus [Hirschmann 2015]
- 3'-phosphoadenylyl sulfate + desulfo-6-methylthiohexylglucosinolate -> adenosine 3',5'-bisphosphate + 6-methylthiohexylglucosinolate; Arabidopsis thaliana [Klein 2006]
- 3'-phosphoadenylyl sulfate + desulfo-7-methylthioheptyl glucosinolate -> adenosine-3',5'-bisphosphate + 7-methylthioheptyl glucosinolate; Arabidopsis thaliana [Klein 2009]
- 3'-phosphoadenylyl sulfate + desulfo-7-methylthioheptyl glucosinolate -> adenosine-3',5'-bisphosphate + 7-methylthioheptyl glucosinolate (preferred substrate of isozyme SOT18 of ecotype C24); Arabidopsis thaliana [Klein 2009]
- 3'-phosphoadenylyl sulfate + desulfo-7-methylthioheptylglucosinolate -> adenosine 3',5'-bisphosphate + 7-methylthioheptylglucosinolate; Arabidopsis thaliana [Piotrowski 2004]
- 3'-phosphoadenylyl sulfate + desulfo-8-methylthiooctyl glucosinolate -> adenosine-3',5'-bisphosphate + 8-methylthiooctyl glucosinolate; Arabidopsis thaliana [Klein 2009]
- 3'-phosphoadenylyl sulfate + desulfo-8-methylthiooctyl glucosinolate -> adenosine-3',5'-bisphosphate + 8-methylthiooctyl glucosinolate (preferred substrate of isozyme SOT18 of ecotype C24); Arabidopsis thaliana [Klein 2009]
- 3'-phosphoadenylyl sulfate + desulfo-8-methylthiooctylglucosinolate -> adenosine 3',5'-bisphosphate + 8-methylthiooctylglucosinolate; Arabidopsis thaliana [Piotrowski 2004]
- 3'-phosphoadenylyl sulfate + desulfo-benzylglucosinolate -> adenosine 3',5'-bisphosphate + benzylglucosinolate; Arabidopsis thaliana [Piotrowski 2004]
- 3'-phosphoadenylyl sulfate + desulfo-indol-3-yl-methyl glucosinolate -> adenosine-3',5'-bisphosphate + indol-3-yl-methyl glucosinolate; Arabidopsis thaliana [Klein 2009]
- 3'-phosphoadenylyl sulfate + desulfo-indol-3-yl-methyl glucosinolate -> adenosine-3',5'-bisphosphate + indol-3-yl-methyl glucosinolate (preferred substrate of isozyme SOT16 of ecotype C24); Arabidopsis thaliana [Klein 2009]
- 3'-phosphoadenylyl sulfate + desulfo-indole-3-methylglucosinolate -> adenosine 3',5'-bisphosphate + indole-3-methylglucosinolate; Arabidopsis thaliana [Piotrowski 2004]
- 3'-phosphoadenylyl sulfate + desulfobenzylglucosinolate -> adenosine 3',5'-bisphosphate + benzylglucosinolate; Arabidopsis thaliana [Klein 2006]
- adenosine 3',5'-bisphosphate + glucoerucin -> ?; Arabidopsis thaliana, Arabidopsis thaliana ecotype C24, Arabidopsis thaliana ecotype Cvi-0, Arabidopsis thaliana ecotype Col-0, Arabidopsis thaliana ecotype Ws, Arabidopsis thaliana ecotype Bla-10, Arabidopsis thaliana ecotype Ler-1 [Luczak 2013]
- adenosine 3',5'-bisphosphate + glucoiberverin -> ?; Arabidopsis thaliana, Arabidopsis thaliana ecotype C24, Arabidopsis thaliana ecotype Cvi-0, Arabidopsis thaliana ecotype Col-0, Arabidopsis thaliana ecotype Ws, Arabidopsis thaliana ecotype Bla-10, Arabidopsis thaliana ecotype Ler-1 [Luczak 2013]

KM:
- kinetics, overview; Arabidopsis thaliana [Klein 2009]
- 0.043 mM for desulfo-4-methylthiobutylglucosinolate (pH 9.0, 37°C, isozyme SOT18, ecotype Columbia-0); Arabidopsis thaliana [Klein 2009]
- 0.043 mM for glucoerucin (in 80 mM Tris/HCl, pH 9.0, 9.2 mM MgCl2, at 37°C); Arabidopsis thaliana [Luczak 2013]
- 0.05 mM for desulfobenzylglucosinolate (pH 9.0, 30°C); Arabidopsis thaliana [Klein 2006]
- 0.055 mM for desulfo-3-methylthiopropylglucosinolate (pH 9.0, 37°C, isozyme SOT18, ecotype Columbia-0); Arabidopsis thaliana [Klein 2009]
- 0.055 mM for glucoiberverin (in 80 mM Tris/HCl, pH 9.0, 9.2 mM MgCl2, at 37°C); Arabidopsis thaliana [Luczak 2013]
- 0.058 mM for glucoerucin (in 80 mM Tris/HCl, pH 9.0, 9.2 mM MgCl2, at 37°C); Arabidopsis thaliana [Luczak 2013]
- 0.06 mM for 3'-phosphoadenylyl sulfate (pH 9.0, 30°C); Arabidopsis thaliana [Klein 2006]
- 0.06 mM for glucoerucin (in 80 mM Tris/HCl, pH 9.0, 9.2 mM MgCl2, at 37°C); Arabidopsis thaliana [Luczak 2013]
- 0.06 mM for glucoiberverin (in 80 mM Tris/HCl, pH 9.0, 9.2 mM MgCl2, at 37°C); Arabidopsis thaliana [Luczak 2013]
- 0.065 mM for desulfo-4-methylthiobutylglucosinolate (pH 9.0, 37°C, isozyme SOT17); Arabidopsis thaliana [Klein 2009]
- 0.067 mM for glucoiberverin (in 80 mM Tris/HCl, pH 9.0, 9.2 mM MgCl2, at 37°C); Arabidopsis thaliana [Luczak 2013]
- 0.07 mM for desulfo-3-methylthiopropylglucosinolate (pH 9.0, 37°C, isozyme SOT16); Arabidopsis thaliana [Klein 2009]
- 0.08 mM for desulfo-4-methylthiobutylglucosinolate (pH 9.0, 37°C, isozyme SOT16); Arabidopsis thaliana [Klein 2009]
- 0.081 mM for glucoerucin (in 80 mM Tris/HCl, pH 9.0, 9.2 mM MgCl2, at 37°C); Arabidopsis thaliana [Luczak 2013]
- 0.088 mM for desulfo-3-methylthiopropylglucosinolate (pH 9.0, 37°C, isozyme SOT17); Arabidopsis thaliana [Klein 2009]
- 0.09 mM for desulfo-4-methylthiobutylglucosinolate (pH 9.0, 37°C); Brassica napus [Hirschmann 2015]
- 0.09 mM for glucoiberverin (in 80 mM Tris/HCl, pH 9.0, 9.2 mM MgCl2, at 37°C); Arabidopsis thaliana [Luczak 2013]
- 0.096 mM for glucoerucin (in 80 mM Tris/HCl, pH 9.0, 9.2 mM MgCl2, at 37°C); Arabidopsis thaliana [Luczak 2013]
- 0.1 mM for desulfo-3-methylthiopropylglucosinolate (pH 9.0, 37°C, isozyme SOT18, ecotype C24); Arabidopsis thaliana [Klein 2009]
- 0.1 mM for desulfobenzylglucosinolate (pH 9.0, 30°C); Arabidopsis thaliana [Klein 2006]
- 0.1 mM for glucoiberverin (in 80 mM Tris/HCl, pH 9.0, 9.2 mM MgCl2, at 37°C); Arabidopsis thaliana [Luczak 2013]
- 0.13 mM for desulfo-4-methylthiobutylglucosinolate (pH 9.0, 37°C, isozyme SOT18, ecotype C24); Arabidopsis thaliana [Klein 2009]
- 0.13 mM for glucoerucin (in 80 mM Tris/HCl, pH 9.0, 9.2 mM MgCl2, at 37°C); Arabidopsis thaliana [Luczak 2013]
- 0.25 mM for 3'-phosphoadenylyl sulfate (pH 9.0, 30°C); Arabidopsis thaliana [Klein 2006]
- 0.271 mM for desulfo-3-methylthiopropylglucosinolate (pH 9.0, 37°C); Brassica napus [Hirschmann 2015]

kcat:
- 0.0051 s-1 for desulfobenzylglucosinolate (pH 9.0, 30°C); Arabidopsis thaliana [Klein 2006]
- 0.0058 s-1 for 3'-phosphoadenylyl sulfate (pH 9.0, 30°C); Arabidopsis thaliana [Klein 2006]
- 0.0352 s-1 for desulfobenzylglucosinolate (pH 9.0, 30°C); Arabidopsis thaliana [Klein 2006]
- 0.0355 s-1 for 3'-phosphoadenylyl sulfate (pH 9.0, 30°C); Arabidopsis thaliana [Klein 2006]

kcat/KM:
- 0.05 mM-1 s-1 for desulfobenzylglucosinolate (pH 9.0, 30°C); Arabidopsis thaliana [Klein 2006]
- 0.23 mM-1 s-1 for 3'-phosphoadenylyl sulfate (pH 9.0, 30°C); Arabidopsis thaliana [Klein 2006]
- 0.59 mM-1 s-1 for 3'-phosphoadenylyl sulfate (pH 9.0, 30°C); Arabidopsis thaliana [Klein 2006]
- 0.7 mM-1 s-1 for desulfobenzylglucosinolate (pH 9.0, 30°C); Arabidopsis thaliana [Klein 2006]

Expression:
- the highest mRNA levels are determined at the end of the light phase, and the lowest at the end of dark phase; Arabidopsis thaliana [Klein 2006]

Localisation:
- cytoplasm; Arabidopsis thaliana [Klein 2006]
- cytosol; Arabidopsis thaliana [BRENDA reference 760279]

Source tissue:
- leaf; Arabidopsis thaliana [Klein 2009]
- leaf (low expression in plants up to 4 weeks old and slightly elevated in the oldest plants harvested in weeks 5 and 6); Arabidopsis thaliana [Klein 2006]
- leaf (mature leaf of the primary rosette, high expression); Arabidopsis thaliana [Klein 2006]
- root; Arabidopsis thaliana [Klein 2006]
- root (highest transcription rate); Arabidopsis thaliana [Klein 2006]

Variants:
- generation of two chimeric cytochrome P450 enzymes from CYP79A2 and CYP83B1 are constructed and functionally expressed in Escherichia coli. The Escherichia coli cystathionine beta-lyase is used to replace the plant-derived CS lyase whose active form cannot be expressed in Escherichia coli strain BL21(DE3). Reconstruction of the BITC biosynthesis pathway from plants in the bacteria, involving CYP79A2 and CYP83B1, and the glutathione S-transferase, gamma-glutamyl peptidase, C-S lyase, glucosyltransferase, 3'-phosphoadenylyl-sulfate:aliphatic desulfoglucosinolate sulfotransferase, and myrosinase are encoded by genes GSTF, GGP1, SUR1, UGT74B1, SOT18, and MYR, respectively, overview; Arabidopsis thaliana [BRENDA reference 760279]
- G301D (exchange of amino acid from ecotype C24 to that of ecotype Col0. 25fold increase in specific activity with desulfobenzylglucosinolate); Arabidopsis thaliana [Klein 2006]
- N339K (exchange of amino acid from ecotype C24 to that of ecotype Col0, residue glycine at position 301 may play a critical role in substrate recognition); Arabidopsis thaliana [Klein 2006]

Subunits:
- x * 39900, calculated; Arabidopsis thaliana [Klein 2006]
- x * 40500, calculated; Arabidopsis thaliana [Klein 2006]

pH optimum:
- 9; Arabidopsis thaliana [Klein 2009, Klein 2006]

Temperature optimum:
- 37 °C; Arabidopsis thaliana [Klein 2009]

Cloning:
- co-expression of the enzyme with myrosinase from Brevicoryne brassicae in Escherichia coli strain BL21(DE3), expression of codon-optimized sulfotransferase gene SOT18 from Arabidopsis thaliana is successful and can substitute for the insoluble SOT16, desulfoglucosinolate:PAPS sulfotransferase; Arabidopsis thaliana [BRENDA reference 760279]
- expressed in Escherichia coli XL1-Blue cells; Arabidopsis thaliana [Luczak 2013]
- expression in Escherichia coli; Arabidopsis thaliana, Brassica napus [Klein 2006, Hirschmann 2015]
- overexpression of isozyme SOT16 from ecotype C24 in Escherichia coli; Arabidopsis thaliana [Klein 2009]
- overexpression of isozymes SOT17 from ecotype C24 in Escherichia coli; Arabidopsis thaliana [Klein 2009]
- overexpression of the isozymes SOT18 from ecotype C24 and ecotype Columbia-0 in Escherichia coli; Arabidopsis thaliana [Klein 2009]

Purification:
- nickel affinity column chromatography; Arabidopsis thaliana [Luczak 2013]
- recombinant isozyme SOT16 from Escherichia coli by affinity chromatography; Arabidopsis thaliana [Klein 2009]
- recombinant isozyme SOT17 from Escherichia coli by affinity chromatography; Arabidopsis thaliana [Klein 2009]
- recombinant isozymes SOT18 from Escherichia coli by affinity chromatography; Arabidopsis thaliana [Klein 2009]

Application:
- synthesis (3'-phosphoadenylyl-sulfate:aliphatic desulfoglucosinolate sulfotransferase from Arabidopsis thaliana ecotype Col-0 and myrosinase from Brevicoryne brassicae are expressed in Escherichia coli and successfully used for the biosynthesis of benzyl isothiocyanate by the combined expression of the optimized enzymes in vitro); Arabidopsis thaliana [BRENDA reference 760279]

Names used:
- 3'-phosphoadenylyl-sulfate:aliphatic desulfoglucosinolate sulfotransferase (UniProt); Arabidopsis thaliana [BRENDA reference 760279]
- At1g18590; Arabidopsis thaliana [Piotrowski 2004]
- At1g74090; Arabidopsis thaliana [Piotrowski 2004]
- cytosolic sulfotransferase 17; Arabidopsis thaliana [Klein 2006, Piotrowski 2004]
- cytosolic sulfotransferase 18; Arabidopsis thaliana [Klein 2006, Piotrowski 2004, BRENDA reference 760279]
- desulfo-Gl SOT; Arabidopsis thaliana [Klein 2009]
- desulfo-glucosinolate sulfotransferase; Arabidopsis thaliana [Klein 2009, Luczak 2013]
- ds-Gl SOT; Arabidopsis thaliana [Klein 2009]
- SOT; Arabidopsis thaliana [Klein 2009]
- SOT16; Arabidopsis thaliana [Klein 2009]
- SOT17; Arabidopsis thaliana [Klein 2009, Klein 2006, Piotrowski 2004]
- SOT18; Arabidopsis thaliana [Klein 2009, Luczak 2013, Klein 2006, Piotrowski 2004, BRENDA reference 760279]
- ST5B; Arabidopsis thaliana [Piotrowski 2004]
- ST5c; Arabidopsis thaliana [Piotrowski 2004]

References:
[Klein 2009] Klein, M.; Papenbrock, J. Kinetics and substrate specificities of desulfo-glucosinolate sulfotransferases in Arabidopsis thaliana (2009), Physiol. Plant., 135, 140-149.
[Luczak 2013] Luczak, S.; Forlani, F.; Papenbrock, J. Desulfo-glucosinolate sulfotransferases isolated from several Arabidopsis thaliana ecotypes differ in their sequence and enzyme kinetics (2013), Plant Physiol. Biochem., 63, 15-23.
[Klein 2006] Klein, M.; Reichelt, M.; Gershenzon, J.; Papenbrock, J. The three desulfoglucosinolate sulfotransferase proteins in Arabidopsis have different substrate specificities and are differentially expressed (2006), FEBS J., 273, 122-136 .
[Piotrowski 2004] Piotrowski, M.; Schemenewitz, A.; Lopukhina, A.; Müller, A.; Janowitz, T.; Weiler, E.; Oecking, C. Desulfoglucosinolate sulfotransferases from Arabidopsis thaliana catalyze the final step in the biosynthesis of the glucosinolate core structure (2004), J. Biol. Chem., 279, 50717-50725 .
[Hirschmann 2015] Hirschmann, F.; Papenbrock, J. The fusion of genomes leads to more options A comparative investigation on the desulfo-glucosinolate sulfotransferases of Brassica napus and homologous proteins of Arabidopsis thaliana (2015), Plant Physiol. Biochem., 91, 10-19 .
[BRENDA reference 760279] BRENDA reference 760279